MNXR137273: Microsomal beta-keto-reductase

Reaction: 3-keto-C20-CoA (MNXM10044) + NADPH (MNXM738702) = NADP(+) (MNXM5) + 3-hydroxy-C20-CoA (MNXM728799)
Not balanced or not checked.
Compounds:
- 3-keto-C20-CoA (MNXM10044; seedM:cpd16784)
- NADPH (MNXM738702; chebi:57783), C21H26N7O17P3, charge -4, SMILES NC(=O)C1=CN([C@@H]2O[C@H](COP(=O)([O-])OP(=O)([O-])OC[C@H]3O[C@@H](N4C=NC5=C4N=CN=C5N)[C@H](OP(=O)([O-])[O-])[C@@H]3O)[C@@H](O)[C@H]2O)C=CC1
- NADP(+) (MNXM5; chebi:58349), C21H25N7O17P3, charge -3, SMILES NC(=O)C1=CC=C[N+]([C@@H]2O[C@H](COP(=O)([O-])OP(=O)([O-])OC[C@H]3O[C@@H](N4C=NC5=C4N=CN=C5N)[C@H](OP(=O)([O-])[O-])[C@@H]3O)[C@@H](O)[C@H]2O)=C1
- 3-hydroxy-C20-CoA (MNXM728799; seedM:cpd16772)

The same reaction in each source database:
- ModelSEED rxn13002 (Microsomal beta-keto-reductase; IFA38_4): NADPH + H+ + 3-keto-C20-CoA = NADP + 3-hydroxy-C20-CoA
